TNP2: innate immunity interactions
Curated in InnateDB. Organism: Homo sapiens.

- TNP2 interacts with EGR1 (physical association; TNP2 dna). chromatin immunoprecipitation assay, prostate cancer cell line, PMID 19032775